# Ascophyllum nodosum Drug Metabolism (SMP0130300)

Organism: Homo sapiens
Category: Metabolite Pathway / Metabolic

## Compounds and other labels in the diagram
Amino acids; Protein